Pathway figure: IQGAP3-driven activation of Hedgehog and Wnt signaling cascades resulting in increased stemness, and cell growth
Paper: IQGAP3, the overlooked oncogenic twin of IQGAP1: mapping its interactome and functional roles across cellular signaling and cancer. Samudrajit Basu, et al. Cell Commun Signal. 2026;24(NA). PMC13273963, F6
Candidate Homo sapiens genes, from OCR of the figure and alias matching: IQGAP3, GLI1, SMO, SUFU, GSK3B, NANOG, CTNNB1, AXIN1, APC, CDC42, PAK1

Caption: IQGAP3-driven activation of Hedgehog and Wnt signaling cascades resulting in increased stemness, and cell growth. a The schematic illustrates the role of IQGAP3 in regulating GLI1 stability and transcriptional activation of GLI1 target genes. IQGAP3 stabilizes GLI1 and promotes its nuclear transcriptional activity, while loss of IQGAP3 leads to GLI1 phosphorylation, SUFU binding, and proteasomal processing into the repressor form (GLI1R). Nuclear GLI1 activates the transcription of downstream target genes, including stemness-associated transcription factors NANOG and OCT4, thereby enhancing proliferative and self-renewal capacities. b The figure illustrates the dual role of IQGAP3 in regulating β-catenin activity through direct interaction with the β-catenin destruction complex and via the CDC42–PAK1 pathway. (Created in https://BioRender.com)
